Iodides
organism not stated, Comparative Toxicogenomics Database, MeSH D007454

Interactions in context:
- perchlorate inhibits the reaction [SLC5A5 protein results in increased uptake of Iodides] (PMID 16500013)
- SLC5A5 protein affects the transport of Iodides (PMID 16500013)
